Ganglioside GD1a(NeuGc/NeuAc)(d20:1(4E))
========================================

SwissLipids class SLM:000758406.
Synonyms: alpha-N-glycoloylneuraminosyl-(2->3)-beta-D-galactosyl-(1->3)-N-acetyl-beta-D-galactosaminyl-(1->4)-[N-acetyl-alpha-neuraminosyl-(2->3)]-beta-D-galactosyl-(1->4)-beta-D-glucosyl-(1<->1')-ceramide(d20:1(4E))(2-)
Parent class: alpha-N-glycoloylneuraminosyl-(2->3)-beta-D-galactosyl-(1->3)-N-acetyl-beta-D-galactosaminyl-(1->4)-[N-acetyl-alpha-neuraminosyl-(2->3)]-beta-D-galactosyl-(1->4)-beta-D-glucosyl-(11')-ceramide(2-)
Formula: C69H115N4O40R
SMILES: [C@@]1(O[C@H]2[C@H]([C@H](O[C@H]([C@@H]2O)O[C@@H]3[C@H](O[C@@H](OC[C@@H]([C@@H](/C=C/CCCCCCCCCCCCCCC)O)NC(=O)*)[C@@H]([C@H]3O)O)CO)CO)O[C@H]4[C@@H]([C@H]([C@@H](O)[C@H](O4)CO)O[C@@H]5O[C@@H]([C@@H]([C@@H]([C@H]5O)O[C@]6(O[C@]([C@@H]([C@H](C6)O)NC(CO)=O)([C@@H]([C@@H](CO)O)O)[H])C([O-])=O)O)CO)NC(C)=O)(O[C@]([C@H](NC(=O)C)[C@H](C1)O)([C@@H]([C@H](O)CO)O)[H])C([O-])=O
ChEBI: CHEBI:142332
Lipid structures in the class: 85